Transfer of Acetyl Groups into Mitochondria
Source: PathBank, through Pathway Commons. Organism: Homo sapiens.
These relations were computed from reaction records, so a cited paper may support only one of the underlying steps.

Binary relations derived from the pathway's reactions:
ACLY catalyses a step that precedes the step catalysed by MDH1 [PMID 1371749, 2295639, 2775751, 3052244, 6625603, 9933076 and 12 more].
CS catalyses a step that precedes the step catalysed by PDHA1, PDHB [PMID 3174635, 6824331, 9045657, 9792662, 9809442, 9933076 and 7 more].
MDH1 catalyses a step that precedes the step catalysed by CS; ME1 [PMID 1935931, 1993674, 2775751, 3052244, 6625603, 7757881 and 10 more]; SLC25A11 [PMID 2775751, 3052244, 4687397, 8597574, 9933076, 14598172 and 8 more].
ME1 catalyses a step that precedes the step catalysed by MDH1, MPC1; PC [PMID 1993674, 6548474].
MPC1 catalyses a step that precedes the step catalysed by PC [PMID 4822737, 4826475, 9585002, 9597748, 10229653, 11945601 and 14 more]; PDHA1, PDHB [PMID 4822737, 11945601, 12651851, 21908116, 22628558, 25748677 and 5 more].
PC catalyses a step that precedes the step catalysed by CS [PMID 106132, 4826475, 6548474, 6824331, 9585002, 9597748 and 13 more]; MDH1.
Each of PDHA1, PDHB catalyses a step that precedes the step catalysed by CS [PMID 3174635, 6824331, 9045657, 9792662, 9809442, 9933076 and 7 more].
SLC25A11 catalyses a step that precedes the step catalysed by ME1 [PMID 1993674, 14598172].
Coenzyme A is consumed under control of ACLY.
acetyl-CoA is consumed under control of CS.
Each of hydron, NAD(+), NADH, dihydrogen is consumed under control of MDH1.
ATP is consumed under control of ACLY, PC.
hydrogencarbonate is consumed under control of PC [PMID 4826475, 6548474, 9585002, 9597748, 10229653, 12437512 and 4 more].
oxaloacetic acid is consumed under control of CS, MDH1.
citric acid is consumed under control of ACLY [PMID 1371749, 22102020, 23932781, 24286864, 33917812, 36581208 and 1 more].
(S)-malic acid is consumed under control of MDH1, ME1.
pyruvic acid is consumed under control of PC, PDHA1, PDHB.
Each of Coenzyme A, citric acid is used to produce ADP, acetyl-CoA, oxaloacetic acid.
acetyl-CoA is used to produce Coenzyme A, citric acid.
Each of hydron, NADH is used to produce (S)-malic acid, NAD(+).
Each of ATP, pyruvic acid is used to produce ADP, acetyl-CoA, oxaloacetic acid, phosphate(3-).
NAD(+) is used to produce NADH, hydron, oxaloacetic acid.
hydrogencarbonate is used to produce ADP, oxaloacetic acid, phosphate(3-).
dihydrogen is used to produce (S)-malic acid.
oxaloacetic acid is used to produce (S)-malic acid, Coenzyme A, NAD(+), citric acid.
(S)-malic acid is used to produce NADH, dihydrogen, hydron, oxaloacetic acid, pyruvic acid.
D-glucopyranose is used to produce pyruvic acid.
ACLY controls production of ADP, acetyl-CoA, oxaloacetic acid.
CS controls production of Coenzyme A, citric acid.
MDH1 controls production of (S)-malic acid, NAD(+), NADH, hydron, oxaloacetic acid.
ME1 controls production of dihydrogen, pyruvic acid.
PC controls production of ADP, oxaloacetic acid, phosphate(3-).
Each of PDHA1, PDHB controls production of acetyl-CoA.
Coenzyme A reacts with ATP, citric acid.
Each of acetyl-CoA, NADH, dihydrogen reacts with oxaloacetic acid.
hydron reacts with NADH, oxaloacetic acid.
ATP reacts with citric acid, hydrogencarbonate, pyruvic acid.
NAD(+) reacts with (S)-malic acid.
hydrogencarbonate reacts with pyruvic acid.
MPC1 controls transport of the chemical pyruvic acid.
SLC25A11 controls transport of the chemical (S)-malic acid.
Found in complexes with one another: PDHA1, PDHB [PMID 11752427, 11795479, 14681455, 19081061, 19240034, 24534072 and 1 more].

Genes (9): ACLY, CS, MDH1, ME1, MPC1, PC, PDHA1, PDHB, SLC25A11
Small molecules (15): (S)-malic acid; ADP; ATP; Coenzyme A; D-glucopyranose; NAD(+); NADH; acetyl-CoA; citric acid; dihydrogen; hydrogencarbonate; hydron; oxaloacetic acid; phosphate(3-); pyruvic acid